# electron transfer flavoprotein-ubiquinone oxidoreductase (PA2953)

Organism: Pseudomonas aeruginosa PAO1
Location: Cytoplasmic
General function: generation of precursor metabolites and energy, oxidation-reduction process, metabolic process
Specific function: electron-transferring-flavoprotein dehydrogenase activity, oxidoreductase activity, iron-sulfur cluster binding